Schematic diagram presents the multiple pathways regulating the root system architecture (RSA; lateral and primary root) response to the localized and high nitrate conditions in Arabidopsis
Nitrate Signaling, Functions, and Regulation of Root System Architecture: Insights from Arabidopsis thaliana. Muhammad Asim, et al. Genes (Basel). 2020 Jun;11(6):633. PMC7348705, F3

The schematic diagram presents the multiple pathways regulating the root system architecture (RSA; lateral and primary root) response to the localized and high nitrate conditions in Arabidopsis. Only those pathways discussed in the present review are depicted. The green arrows indicate systemic transport and assimilation, the black arrows indicate positive signaling as a stimulatory effect, red lines indicate negative signaling as an inhibitory effect, the orange lines depict the unknown positive and negative signaling pathways, and dotted lines represent the unconfirmed nitrate-mediated signaling pathways. The low nitrate and severely low nitrate conditions have been reported to have a stimulatory and inhibitory effect on LR development, respectively, while high NO3− supply has an inhibitory effect on LR growth [] (see text for further information). External NO3 regulates primary root growth in Arabidopsis. The receptor for the external glutamate signal is shown as a glutamate-gated Ca2+ channel because these are known to be activated at root tips []. However, its specific role in this signaling pathway is unconfirmed (see text for further information).

Possible Homo sapiens genes, matched automatically to the figure's text: TAAR9, RTRAF, MYB, ABI2, CDKN2A
